TRP Channels in Tumoral Processes Mediated by Oxidative Stress and Inflammation
TRP Channels in Tumoral Processes Mediated by Oxidative Stress and Inflammation. Florentina Piciu, et al. Antioxidants (Basel). 2023 Jul;12(7):1327. PMC10376197, F2

Signaling pathway activated by redox TRP channels in cancer cell proliferation. (1) TRPM2 activates mitochondria and transcription factors: HIF-1/2α, Nrf2, ATF4, and CREB; induces acute myeloid leukemia (AML) cells proliferation. Magenta connectors indicate this pathway. (2) Illustrated in blue connectors, this pathway shows that Ca2+ uptake by TRPM2 promotes survival of neuroblastoma cells. Nrf2 activates the antioxidant response and cofactors GSH, NADPH, and NADH. (3) ROS activates TRPM2-S and consecutively increases apoptosis and decreases proliferation in retroperitoneal liposarcoma (RPLS) cells, through AKT/MAPK pathways as depicted with scarlet connectors. (4) Agonists of TRPM7 stimulate ROS production and minimize mitochondrial turnover. The connections between TRPM7, ROS production, and consecutive reduction in autophagy and proliferation are displayed with green connectors.

Candidate Homo sapiens genes, from OCR of the figure and alias matching: ATF4, TRPM2, TRPM7
